A KEGG ortholog group

[Reactions catalysed]
ATP + Benzoate + CoA <=> AMP + Diphosphate + Benzoyl-CoA (R01422)

[Pathways]
Benzoate degradation (map00362)
Aminobenzoate degradation (map00627)
Metabolic pathways (map01100)
Microbial metabolism in diverse environments (map01120)

[Functional classification]
Enzymes > 6. Ligases > 6.2  Forming carbon-sulfur bonds > 6.2.1  Acid-thiol ligases > 6.2.1.25  benzoate---CoA ligase

This ortholog is benzoate-CoA ligase.
KEGG ortholog K04110
Symbol: badA
EC: 6.2.1.25

[Cross-references]
COG: COG0365
GO: 0018858

[References]
Schuhle K et al. Benzoate-coenzyme A ligase from Thauera aromatica: an enzyme acting in anaerobic and aerobic pathways. J Bacteriol 185:4920-9 (2003) doi:10.1128/jb.185.16.4920-4929.2003
